ZNF521 (zinc finger protein 521)
Signalling relations curated in SPIKE. Organism: Homo sapiens.

Interacts with: KPNA6 (IP) [PMID 16713569]; KPNA5 (IP) [PMID 16713569]; CSNK2B (IP) [PMID 16713569]